MNXR177046: NCED

Reaction: 12-apo-Carotenals + 2-cis,4-trans-xanthoxin = 9-cis-Epoxycarotenoids + O2
Not balanced or not checked.
Compounds:
- 12-apo-Carotenals (MNXM468342; seedM:cpd21803), C14H17O*, charge 0, SMILES [*]/C(C)=C/C=C/C(C)=C/C=C/C=C(\C)C=O
- 2-cis,4-trans-xanthoxin (MNXM726697; chebi:32304), C15H22O3, charge 0, SMILES CC(=C/C=O)/C=C/[C@@]12O[C@]1(C)C[C@@H](O)CC2(C)C
- 9-cis-Epoxycarotenoids (MNXM489706; seedM:cpd22216), C29H39O2*, charge 0, SMILES [*]/C(C)=C/C=C/C(C)=C/C=C/C=C(C)/C=C/C=C(C)\C=C\[C@@]12O[C@]1(C)C[C@@H](O)CC2(C)C
- O2 (MNXM735438; chebi:15379), O2, charge 0, SMILES O=O
EC numbers: 1.13.11.51 (9-cis-epoxycarotenoid dioxygenase)

The same reaction in each source database:
- ModelSEED rxn24539 (NCED; 9-cis-epoxycarotenoid 11,12-dioxygenase; 9-cis-epoxycarotenoid dioxygenase; AtNCED3; PvNCED1; RXN-7973.c; VP14; nine-cis-epoxycarotenoid dioxygenase): O2 + 9-cis-Epoxycarotenoids = Xanthoxin + 12-apo-Carotenals
- ModelSEED rxn39040 (RXN-7973.d; 9-cis-epoxycarotenoid 11,12-dioxygenase; 9-cis-epoxycarotenoid dioxygenase; AtNCED3; NCED; PvNCED1; VP14; nine-cis-epoxycarotenoid dioxygenase): O2 + 9-cis-Epoxycarotenoids = Xanthoxin + 12-apo-Carotenals
